Phosphatidylglycerol biosynthesis in Salmonella choleraesuis (strain SC-B67)

Class: Phospholipid metabolism

Sub-pathway: phosphatidylglycerol from CDP-diacylglycerol
Step 1 of 2: CDP-diacylglycerol--glycerol-3-phosphate 3-phosphatidyltransferase, gene pgsA (SCH_1948), UniProt Q57N57, EC 2.7.8.5
  a CDP-1,2-diacyl-sn-glycerol + sn-glycerol 3-phosphate = a 1,2-diacyl-sn-glycero-3-phospho-(1'-sn-glycero-3'-phosphate) + CMP + H(+) [RHEA:12593]
  Location: Cell inner membrane; Multi-pass membrane protein
  Evidence for the pathway: by sequence model
